Myo6 (MGI:MGI:104785)
GO-CAM causal activity model. Organism: Mus musculus.

Annotated activities:
- Myo6 has actin filament binding [sequence orthology: PMID 15657400]
- Myo6 acts causally upstream of or within endocytosis [mutant phenotype: PMID 15657400]
- Myo6 acts causally upstream of or within chemical synaptic transmission [mutant phenotype: PMID 16819522]
- Myo6 acts causally upstream of or within protein targeting [physical interaction: PMID 15975910]
- Myo6 acts causally upstream of or within regulation of synaptic plasticity [mutant phenotype: PMID 16819522]
- Myo6 acts causally upstream of or within inner ear morphogenesis [mutant phenotype: PMID 7493015]
- Myo6 acts causally upstream of or within sensory perception of sound [mutant phenotype: PMID 5980120]
- Myo6 acts causally upstream of or within inner ear auditory receptor cell differentiation [mutant phenotype: PMID 5980120]
- Myo6 acts causally upstream of or within inner ear development [mutant phenotype: PMID 5980120]
- Myo6 acts causally upstream of or within cellular response to electrical stimulus [mutant phenotype: PMID 21052544]
- Myo6 acts causally upstream of or within synapse assembly [mutant phenotype: PMID 15657400]
- Myo6 acts causally upstream of or within glutamate secretion [mutant phenotype: PMID 16819522]
- Myo6 acts causally upstream of or within locomotory behavior [mutant phenotype: PMID 16962269]
- Myo6 acts causally upstream of or within dendrite development [mutant phenotype: PMID 15657400]
- Myo6 has protein binding; input Tmem237 [physical interaction: PMID 20375344]
- Myo6 has protein binding; input Slc2a1 [physical interaction: PMID 15975910]
- Myo6 has protein binding; input Plekhg5 [physical interaction: PMID 16467373]
- Myo6 has protein binding; input Gipc1 [physical interaction: PMID 15975910]
Other statements:
- Myo6 (located in axon) [direct assay: PMID 16819522]
- Myo6 (located in cytoplasm (part of cochlear inner hair cell)) [direct assay: PMID 20016102]
- Myo6 (located in cytoplasm) [direct assay: PMID 21300049]
- Myo6 (located in neuronal cell body) [direct assay: PMID 16819522]
- Myo6 (located in perinuclear region of cytoplasm (part of ear hair cell)) [direct assay: PMID 22105175]
- Myo6 (located in perinuclear region of cytoplasm) [sequence orthology: PMID 15657400]
- Myo6 (located in plasma membrane) [physical interaction: PMID 15975910]
- Myo6 (located in synapse) [sequence orthology: PMID 15657400]
- Myo6 (located in vesicle membrane) [physical interaction: PMID 15975910]